HCB to Ahr signaling pathway
KEGG network element N01368, Homo sapiens
Type: Env factor

## Definition
HCB -> (AHR+ARNT) => CYP1A1

## Steps
1) HCB (Hexachlorobenzene) activates (AHR+ARNT).
2) (AHR+ARNT) induces expression of CYP1A1.

## Perturbants
C11042 (HCB)  Hexachlorobenzene

## Genes
AHR; aryl hydrocarbon receptor (GeneID 196)
ARNT; aryl hydrocarbon receptor nuclear translocator (GeneID 405)
CYP1A1; cytochrome P450 family 1 subfamily A member 1 (GeneID 1543)

## Network maps
Nuclear receptor signaling (cancer) (nt06227)

## Pathways
Chemical carcinogenesis - receptor activation (hsa05207)

## Diseases
Breast cancer (H00031)

## References
Miret NV et al. Impact of endocrine disruptor hexachlorobenzene on the mammary gland and breast cancer: The story thus far. Environ Res 173:330-341 (2019) doi:10.1016/j.envres.2019.03.054
Garcia MA et al. Hexachlorobenzene induces cell proliferation and IGF-I signaling pathway in an estrogen receptor alpha-dependent manner in MCF-7 breast cancer cell line. Toxicol Lett 192:195-205 (2010) doi:10.1016/j.toxlet.2009.10.026
Miret N et al. Hexachlorobenzene modulates the crosstalk between the aryl hydrocarbon receptor and transforming growth factor-beta1 signaling, enhancing human breast cancer cell migration and invasion. Toxicology 366-367:20-31 (2016) doi:10.1016/j.tox.2016.08.007
